PATE1 (Homo sapiens): relations recorded in Comparative Toxicogenomics Database
Pathway Commons computed the links between genes from records about chemicals. Many just mean that two genes share a chemical or a treatment in the cited papers.

PATE1 is affected by CGP 52608 [PMID 28238834]; benzo[a]pyrene [PMID 27901495]; disodium selenite [PMID 18175754]; valproic acid [PMID 29154799].
PATE1 is in a complex with RORA.